Caption: Potential pathological roles of extracellular vesicles (EVs) in Alzheimer’s disease (AD). Neurons release EVs containing Aβ monomers and oligomers (oAβ) and miRNAs. Microglia take in Aβ-associated EVs, then degrade Aβ using the lysosomal system. Exosome-associated Aβ can produce neurotoxic amyloid plaques (AP) outside the cells, when microglia-mediated clearance does not work properly. On the other hand, the EVs enter adjacent neurons by clathrin-mediated endocytosis or pinocytosis. Then, miRNAs promote the Aβ-generating pathway by targeting the mRNAs which are involved in amyloid precursor protein (APP) processing directly or indirectly. Conversely, hyperphosphorylated tau (p-tau) is transferred from microglia to neurons through EVs. Altogether, EVs may act as a main pathway in the propagation of protein aggregates between cells in the central nervous system. MVB, multivesicular body; NFT, neurofibrillary tangle.
Paper: Extracellular Vesicle as a Source of Alzheimer’s Biomarkers: Opportunities and Challenges. Seongju Lee, et al. Int J Mol Sci. 2019 Apr;20(7):1728. PMC6479979, F1
Pathway figure: Potential pathological roles of extracellular vesicles (EVs) in Alzheimer’s disease (AD)
